L-leucine biosynthesis in Mycolicibacterium vanbaalenii (strain DSM 7251 / JCM 13017 / BCRC 16820 / KCTC 9966 / NRRL B-24157 / PYR-1) (Mycobacterium vanbaalenii)

Class: Amino-acid biosynthesis

Sub-pathway: L-leucine from 3-methyl-2-oxobutanoate
Step 2 of 4: 3-isopropylmalate dehydratase large subunit, gene leuC (Mvan_2135), UniProt A1T700, EC 4.2.1.33
  (2R,3S)-3-isopropylmalate = (2S)-2-isopropylmalate [RHEA:32287]
  Cofactors: [4Fe-4S] cluster
  Evidence for the pathway: by sequence model
Step 2 of 4: 3-isopropylmalate dehydratase small subunit, gene leuD (Mvan_2136), UniProt A1T701, EC 4.2.1.33
  (2R,3S)-3-isopropylmalate = (2S)-2-isopropylmalate [RHEA:32287]
  Function: Catalyzes the isomerization between 2-isopropylmalate and 3-isopropylmalate, via the formation of 2-isopropylmaleate.
  Evidence for the pathway: by sequence model
Step 3 of 4: 3-isopropylmalate dehydrogenase, gene leuB (Mvan_2129), UniProt A1T6Z4, EC 1.1.1.85
  (2R,3S)-3-isopropylmalate + NAD(+) = 4-methyl-2-oxopentanoate + CO2 + NADH [RHEA:32271]
  Cofactors: Mg(2+), Mn(2+)
  Location: Cytoplasm
  Evidence for the pathway: by sequence model
